Regulon: OmpR regulon
Species: Yersinia pestis biovar Microtus str. 91001
Database: CollecTF
Regulator gene: Q7CFX0

Activated targets (13):
- YP_2927: site AAAACATTTTATTACATTTA at NC_005810.1:3259504-3259523, DNA-array expression analysis, PSSM site search, qRT-PCR [RNA], PMID 21345178
- YP_2926: site AAAACATTTTATTACATTTA at NC_005810.1:3259504-3259523, DNA-array expression analysis, PSSM site search, qRT-PCR [RNA], PMID 21345178
- YP_0916: site ATAAATACTTGTTGCAATTT at NC_005810.1:980678-980697, Beta-gal reporter assay, DNA-array expression analysis, DNAse footprinting, PSSM site search, qRT-PCR [RNA], PMID 21345178
- YP_1182: site TTTACATTTTGTAACACATA at NC_005810.1:1275637-1275656, Beta-gal reporter assay, DNA-array expression analysis, DNAse footprinting, PSSM site search, qRT-PCR [RNA], PMID 21345178
- YP_1764: site TTTAAATGTTGTAACAATTT at NC_005810.1:1956988-1957007, DNA-array expression analysis, PSSM site search, qRT-PCR [RNA], PMID 21345178
- YP_1812: site TTAACACTTAAATTCATTTT at NC_005810.1:2015864-2015883, DNA-array expression analysis, PSSM site search, qRT-PCR [RNA], PMID 21345178
- YP_2657: site CATACTCTGCGTAACATTTT at NC_005810.1:2947522-2947541, DNA-array expression analysis, PSSM site search, qRT-PCR [RNA], PMID 21345178
- YP_0571: site AGCACAGTTTATTACATCTC at NC_005810.1:611335-611354, DNA-array expression analysis, PSSM site search, qRT-PCR [RNA], PMID 21345178
- YP_3069: site GATCAGTTTTGTAACATTTG at NC_005810.1:3402376-3402395, DNA-array expression analysis, PSSM site search, qRT-PCR [RNA], PMID 21345178
- YP_3068: site GATCAGTTTTGTAACATTTG at NC_005810.1:3402376-3402395, DNA-array expression analysis, PSSM site search, qRT-PCR [RNA], PMID 21345178
- YP_3381: site TTTACCCATGATTTCATCTT at NC_005810.1:3791962-3791981, DNA-array expression analysis, PSSM site search, qRT-PCR [RNA], PMID 21345178
- YP_0137: site AATAAGCTTTGTAACAATTT at NC_005810.1:149308-149327, Beta-gal reporter assay, DNA-array expression analysis, DNAse footprinting, PSSM site search, PMID 21345178
- YP_2321: site GAAATTCTTTGTTACATGAA at NC_005810.1:2583294-2583313, Beta-gal reporter assay, DNA-array expression analysis, DNAse footprinting, PSSM site search, qRT-PCR [RNA], PMID 21345178
